Pathway: hydrogen sulfide biosynthesis
Organism: Bacillus mycoides (strain KBAB4) (Bacillus weihenstephanensis)

Class: Sulfur metabolism

Sub-pathway: sulfite from sulfate
Member: Adenosine 5'-phosphosulfate reductase, gene cysH (BcerKBAB4_1344), UniProt A9VLI9, EC 1.8.4.10
  [thioredoxin]-disulfide + sulfite + AMP + 2 H(+) = adenosine 5'-phosphosulfate + [thioredoxin]-dithiol [RHEA:21976]
  Cofactors: [4Fe-4S] cluster
  Location: Cytoplasm
  Function: Catalyzes the formation of sulfite from adenosine 5'-phosphosulfate (APS) using thioredoxin as an electron donor.
  Evidence for the pathway: by sequence model
Step 1 of 3: Sulfate adenylyltransferase, gene sat (BcerKBAB4_1345), UniProt A9VLJ0, EC 2.7.7.4
  sulfate + ATP + H(+) = adenosine 5'-phosphosulfate + diphosphate [RHEA:18133]
  Evidence for the pathway: by sequence model
